# 4-oxocyclohexanecarboxylate 2-dehydrogenase
EC 1.17.3.5
Class: Oxidoreductases > Acting on CH or CH2 groups > With oxygen as acceptor
Systematic name: 4-oxocyclohexane-1-carboxylate:oxygen oxidoreductase (4-oxocyclohex-2-ene-1-carboxylate-forming)
Also called: chcC1 (gene name); 4-oxocyclohexanecarboxylate desaturase I; 4-oxocyclohexanecarboxylate 2-desaturase

[Reaction]
- 4-oxocyclohexane-1-carboxylate + O2 = 4-oxocyclohex-2-ene-1-carboxylate + H2O2

[Reactions in KEGG]
- 4-Oxocyclohexanecarboxylate + Oxygen <=> 4-Oxocyclohex-2-ene-1-carboxylate + Hydrogen peroxide (R13285)

[Substrates]
- 4-oxocyclohexane-1-carboxylate; O2

[Products]
- 4-oxocyclohex-2-ene-1-carboxylate; H2O2

[Pathways]
- Benzoate degradation (map00362)
- Microbial metabolism in diverse environments (map01120)

[Comment]
- Contains FAD. The enzyme, characterized from the bacterium Corynebacterium cyclohexanicum, participates in a cyclohexane-1-carboxylate degradation pathway.

[Orthologs]
- 4-oxocyclohexanecarboxylate 2-dehydrogenase (chcC1, K27500)

[History]
- EC 1.17.3.5 created 2024

[References]
- Kaneda T et al. Aromatization of 4-oxocyclohexanecarboxylic acid to 4-hydroxybenzoic acid by two distinctive desaturases from Corynebacterium cyclohexanicum. Properties of two desaturases. Eur J Biochem 218:997-1003 (1993) PMID:8281951
- Yamamoto T et al. Identification and characterization of a chc gene cluster responsible for the aromatization pathway of cyclohexanecarboxylate degradation in Sinomonas cyclohexanicum ATCC 51369. J Biosci Bioeng 132:621-629 (2021) PMID:34583900
